Organism: Xanthomonas oryzae pv. oryzae (strain KACC10331 / KXO85)

Member: 3-deoxy-manno-octulosonate cytidylyltransferase, gene kdsB (XOO2295), UniProt Q5H0H2, EC 2.7.7.38
  3-deoxy-alpha-D-manno-oct-2-ulosonate + CTP = CMP-3-deoxy-beta-D-manno-octulosonate + diphosphate [RHEA:23448]
  Location: Cytoplasm
  Function: Activates KDO (a required 8-carbon sugar) for incorporation into bacterial lipopolysaccharide in Gram-negative bacteria.
  Evidence for the pathway: by sequence model

Pathway: lipopolysaccharide biosynthesis (bacterial outer membrane biogenesis) in Xanthomonas oryzae pv. oryzae (strain KACC10331 / KXO85).
